# Cinchonidine
KEGG compound C11379
Also called: (8alpha,9R)-Cinchonan-9-ol

[Properties]
Formula: C19H22N2O
Exact mass: 294.1732
Mol weight: 294.39

[Reactions]
Cinchoninone + NADPH + H+ <=> Cinchonidine + NADP+ (R08561)
Cinchonidinone + NADPH + H+ <=> Cinchonidine + NADP+ (R08563)

[Pathways]
Biosynthesis of various alkaloids (map00996)
Biosynthesis of alkaloids derived from shikimate pathway (map01063)

[Classification]
Phytochemical compounds > Alkaloids > Alkaloids derived from tryptophan and anthranilic acid > Quinoline alkaloids
Secondary metabolites in pathway maps [br08011.html] > Biosynthetic pathways and modules of secondary metabolites

[Cross-references]
CAS: 485-71-2
PubChem: 13553
KNApSAcK: C00002147
NIKKAJI: J6.003H
